Type: synthetic organic

Targets:
- phosphodiesterase 1C [PDE1C] (inhibitor, inhibition, selective; pIC50 8.5; human; PMID 32603117)
- phosphodiesterase 4D [PDE4D] (inhibitor, inhibition; pIC50 6.2; human; PMID 32603117)
- phosphodiesterase 5A [PDE5A] (inhibitor, inhibition; pIC50 6.4; human; PMID 32603117)

Ligand: compound 3m [PMID: 32603117]